SMC6: innate immunity interactions
Curated in InnateDB. Organism: Homo sapiens.

- ZNF597 interacts with SMC6 (physical association). anti tag coimmunoprecipitation, epithelial cell, embryonic kidney cell line, PMID 26186194